Cyclooxygenase pathway 2 (Mouse)
GO-CAM causal activity model. Organism: Mus musculus.

Activities:
1. prostaglandin-I synthase activity, enabled by Ptgis [PMID 33582554]
   occurs in: endoplasmic reticulum lumen [PMID 12403673]
   part of: cyclooxygenase pathway (primary output prostaglandin I2(1-)) [PMID 17328923]
   primary input: prostaglandin H2(1-)
   primary output: prostaglandin I2(1-)
2. prostaglandin-endoperoxide synthase activity, enabled by Ptgs1 [PMID 8914934]
   arachidonate => prostaglandin H2(1-)
   occurs in: endoplasmic reticulum lumen [PMID 8521478, PMID 8882280]
   part of: cyclooxygenase pathway (primary output prostaglandin I2(1-)) [PMID 31510878]

Gene products: Ptgis, Ptgs1